Relations of Homo sapiens SNORD83B in Comparative Toxicogenomics Database, through Pathway Commons

SNORD83B is affected by (-)-epigallocatechin 3-gallate [PMID 22079256]; benzo[a]pyrene [PMID 27901495]; crocidolite asbestos [PMID 29523930]; potassium chromate [PMID 22079256]; versicolorin A [PMID 32106047].